LINC02076 (Homo sapiens): relations recorded in Comparative Toxicogenomics Database

LINC02076 is affected by hydroquinone [PMID 31256213]; sodium arsenite [PMID 29301061]; valproic acid [PMID 28001369].